FZR1
Organism: Homo sapiens
Identifier: Q9UM11
Protein name: Fizzy-related protein homolog

Regulation collected from pathway and interaction resources:
1. CCNB1 (G2/mitotic-specific cyclin-B1) acts on FZR1 [ACSN, BioGRID, HINT, HPRD, Lit-BM-17; PMID 10548110, 11598127, 16123593, 32165494, 12956947, 14701726, 16365295, 16921029, 18722180, 19475398, 20080579, 20383333, 21241890, 21700221, 22014574, 22529100, 23670162, 23708605, 24163370, 25161877, 25306923, 25490258, 25825779, 27114510, 27259151, 29973362, 31350353, 32393902, 33306668, 33961781, 34942047, 35634770, 37735619, 11562349, 25241761]
2. CDC27 (Cell division cycle protein 27 homolog) activates FZR1 [BioGRID, CancerCellMap, ELM, HINT, HPRD, IntAct, LMPID, NetPath, SPIKE, Wang; PMID 12797865, 23029392, 26963853, 10500174, 12956947, 15916961, 18662541, 21186364, 21241890, 22014574, 26083744, 27259151, 32345958, 33961781, 37735619, 9734353, 9637688]
3. CDK2 (Cyclin-dependent kinase 2) inhibits FZR1 [ACSN, HINT, HPRD, HPRD-phos, PhosphoPoint, PhosphoSite, SIGNOR, iPTMnet, phosphoELM; PMID 10548110, 11598127, 15558010, 15577895, 15840442, 16123593, 9736735, 11340163, 23670162, 23972993, 26083744, 33961781, 12560341, 18669648, 20068231]
4. CCNA2 (Cyclin-A2) acts on FZR1 [ACSN, BioGRID, HINT; PMID 10548110, 11598127, 15558010, 15577895, 15840442, 16123593, 9736735, 31489637, 18485873, 19483727, 21700221, 31455778, 33961781]
5. FBXO5 (F-box only protein 5) inhibits FZR1 [ELM, HINT, HPRD, SIGNOR, SPIKE; PMID 16921029, 23707760, 23708605, 26083744, 35634770, 11988738, 23708001, 29875408, 33961781, 11751633, 16439210, 16189514]
6. CCNA1 (Cyclin-A1) acts on FZR1 [ACSN, HINT; PMID 10548110, 11598127, 15558010, 15577895, 15840442, 16123593, 9736735, 11340163, 16413484, 18722180, 35634770]
7. ANAPC1 (Anaphase-promoting complex subunit 1) activates FZR1 [CancerCellMap, HINT, NetPath, Wang; PMID 10500174, 12956947, 26083744, 27259151, 33961781, 37735619]
8. ANAPC2 (Anaphase-promoting complex subunit 2) activates FZR1 [CancerCellMap, Cui2007, HINT, HPRD, NetPath, Wang; PMID 10500174, 12956947, 26083744, 33961781, 35271311, 9811605]
9. CDC16 (Cell division cycle protein 16 homolog) activates FZR1 [HINT, NetPath, Wang; PMID 26083744, 27259151, 33961781, 35271311, 37735619, 10500174]
10. CDC23 (Cell division cycle protein 23 homolog) activates FZR1 [CancerCellMap, HINT, NetPath, Wang; PMID 10500174, 26083744, 27259151, 33961781, 35271311, 37735619]
11. CDK1 (Cyclin-dependent kinase 1) acts on FZR1 [ACSN, HINT, HPRD, NetworKIN, PhosphoSite, phosphoELM; PMID 10548110, 11598127, 16123593, 20581839, 33961781, 17570479]
12. ANAPC4 (Anaphase-promoting complex subunit 4) activates FZR1 [CancerCellMap, HINT, NetPath, Wang; PMID 10500174, 12956947, 26083744, 33961781, 35271311]
13. ANAPC5 (Anaphase-promoting complex subunit 5) activates FZR1 [CancerCellMap, HINT, NetPath, Wang; PMID 10500174, 12956947, 26083744, 33961781]
14. CCNB2 (G2/mitotic-specific cyclin-B2) acts on FZR1 [ACSN; PMID 10548110, 11598127, 16123593]
15. CCNB3 (G2/mitotic-specific cyclin-B3) acts on FZR1 [ACSN; PMID 10548110, 11598127, 16123593]
16. CDC14A (Dual specificity protein phosphatase CDC14A) inhibits FZR1 [ACSN, DEPOD, HPRD, Wang; PMID 11598127, 15840442, 12134069]
17. CDC20 (Cell division cycle protein 20 homolog) activates FZR1 [HINT, LMPID, Wang; PMID 23091007, 23643811, 10733526]
18. MAD2L2 (Mitotic spindle assembly checkpoint protein MAD2B) inhibits FZR1 [BioGRID, HINT, SIGNOR, SPIKE, Wang; PMID 17719540, 11459826, 24100295]
19. ANAPC10 (Anaphase-promoting complex subunit 10) activates FZR1 [CancerCellMap, HINT, NetPath, Wang; PMID 10500174, 26083744]
20. CDC14B (Dual specificity protein phosphatase CDC14B) activates (majority of sources) or inhibits FZR1 [DEPOD, NCI-PID, SPIKE, Wang; PMID 18662541, 19680264]
21. CDC26 (Anaphase-promoting complex subunit CDC26) activates FZR1 [HINT, Wang; PMID 12956947, 33961781]
22. ANAPC13 (Anaphase-promoting complex subunit 13) activates FZR1 [HINT, Wang; PMID 33961781]
23. ANAPC7 (Anaphase-promoting complex subunit 7) activates FZR1 [NetPath, Wang; PMID 10500174]
24. CCNA2+CDK1 complex inhibits FZR1 [SPIKE; PMID 19680264]
25. CCNF (Cyclin-F) inhibits FZR1 [SIGNOR; PMID 27653696]
26. PIM1 (Serine/threonine-protein kinase pim-1) inhibits FZR1 [SIGNOR; PMID 20663873]
27. USP37 (Ubiquitin carboxyl-terminal hydrolase 37) inhibits FZR1 [SIGNOR; PMID 21596315]
28. Signalling regulators without a cited paper, each activates FZR1: ADRM1, ANAPC11, HSPB1, IDE, PAAF1, POMP, PSMA1, PSMA2, PSMA3, PSMA4, PSMA5, PSMA6, PSMA7, PSMA8, PSMB1, PSMB10, PSMB11, PSMB2, PSMB3, PSMB4, PSMB5, PSMB6, PSMB7, PSMB8, PSMB9, PSMC1, PSMC2, PSMC3, PSMC4, PSMC5, PSMC6, PSMD1, PSMD10, PSMD11, PSMD12, PSMD13, PSMD14, PSMD2, PSMD3, PSMD4, PSMD5, PSMD6, PSMD7, PSMD8, PSMD9, PSME1, PSME2, PSME3, PSME4, PSMF1, RAD23B, SEM1, SLC10A2, TRIP12, UBE3A, UBE3C, UBQLN1, UBR1, UBXN1, UCHL5 [Wang]
29. Signalling regulators without a cited paper, each acts on FZR1: CDK10, CDK11B, CDK12, CDK13, CDK16, CDK17, CDK18, CDK19, CDK20, CDK3, CDK4, CDK6, CDK7, CDK8, CDK9 [HPRD, PhosphoSite, phosphoELM]; CDK5 [HPRD, PhosphoSite, iPTMnet, phosphoELM]
30. Signalling regulators without a cited paper, each inhibits FZR1: MAD2L1 [Wang]
31. Phosphorylation at Ser40 by CDK2 [PhosphoSite]; CDK5 [HPRD, PhosphoSite, phosphoELM]
32. Phosphorylation at Thr121 by CDK2 [PhosphoSite]; CDK5 [PhosphoSite]
33. Phosphorylation at Ser151 by CDK2 [HPRD, KEA, PhosphoSite, SIGNOR, phosphoELM; PMID 12560341, 18669648, 20068231]; CDK5 [HPRD, PhosphoSite, phosphoELM]; CDK1 [HPRD, PhosphoSite, phosphoELM]; CDK3 [HPRD, PhosphoSite, phosphoELM]; CDK10 [HPRD, PhosphoSite, phosphoELM]; CDK4 [HPRD, PhosphoSite, phosphoELM]; CDK6 [HPRD, PhosphoSite, phosphoELM]; CDK7 [HPRD, PhosphoSite, phosphoELM]; CDK8 [HPRD, PhosphoSite, phosphoELM]; CDK19 [HPRD, PhosphoSite, phosphoELM]; CDK11B [HPRD, PhosphoSite, phosphoELM]; CDK9 [HPRD, PhosphoSite, phosphoELM]; CDK13 [HPRD, PhosphoSite, phosphoELM]; CDK12 [HPRD, PhosphoSite, phosphoELM]; CDK16 [HPRD, PhosphoSite, phosphoELM]; CDK17 [HPRD, PhosphoSite, phosphoELM]; CDK18 [HPRD, PhosphoSite, phosphoELM]; CDK20 [HPRD, PhosphoSite, phosphoELM]
34. Phosphorylation at Ser163 by CDK2 [HPRD, KEA, PhosphoSite, SIGNOR, phosphoELM; PMID 12560341]; CDK1 [HPRD, KEA, PhosphoSite, phosphoELM; PMID 17570479]; CDK5 [HPRD, PhosphoSite, phosphoELM]; CDK3 [HPRD, PhosphoSite, phosphoELM]; CDK10 [HPRD, PhosphoSite, phosphoELM]; CDK4 [HPRD, PhosphoSite, phosphoELM]; CDK6 [HPRD, PhosphoSite, phosphoELM]; CDK7 [HPRD, PhosphoSite, phosphoELM]; CDK8 [HPRD, PhosphoSite, phosphoELM]; CDK19 [HPRD, PhosphoSite, phosphoELM]; CDK11B [HPRD, PhosphoSite, phosphoELM]; CDK9 [HPRD, PhosphoSite, phosphoELM]; CDK13 [HPRD, PhosphoSite, phosphoELM]; CDK12 [HPRD, PhosphoSite, phosphoELM]; CDK16 [HPRD, PhosphoSite, phosphoELM]; CDK17 [HPRD, PhosphoSite, phosphoELM]; CDK18 [HPRD, PhosphoSite, phosphoELM]; CDK20 [HPRD, PhosphoSite, phosphoELM]
35. Binding partners, no direction known: BUB1B [HINT, Wang; PMID 23091007, 25505175]; C7orf25 [HPRD, SPIKE; PMID 16169070]; CDC6 [BioGRID, HINT, LMPID; PMID 10995389, 14701726, 21768287]; DNAJA1 [HPRD, SPIKE; PMID 16169070]; NEDD9 [BioGRID, HINT; PMID 23539442, 15144564]; PLK1 [HINT, LMPID; PMID 21700221, 23972993, 14734534]; PTTG1 [HINT, LMPID; PMID 10922056, 12956947, 16413484, 18485873, 18722180, 20080579, 21700221, 23091007, 23707760, 23708001, 24930963, 25490258, 25825779, 27114510, 27259151, 29549242, 29973362, 32393902, 34942047, 35440621, 35634770, 11179223]; RRM2 [HINT, IntAct; PMID 22632967, 33961781]; SKP2 [BioGRID, HINT, HPRD, IntAct, LMPID, SPIKE; PMID 21212736, 15014502, 15014503, 19270695, 22770219, 33839758, 33961781, 16189514]; TACC3 [BioGRID, Lit-BM-17; PMID 25375378, 19823035]

Intercellular roles and location: intracellular, transmembrane
NetPath pathways: Transforming growth factor beta (TGF-beta) receptor